Reaction: 5 Methylmalonyl-CoA + 2 Malonyl-CoA + (2S)-Ethylmalonyl-CoA + 7 NADPH + 7 H+ <=> 8 CoA + Tylactone + 8 CO2 + 3 H2O + 7 NADP+
KEGG reaction R06448

Equation
5 Methylmalonyl-CoA + 2 Malonyl-CoA + (2S)-Ethylmalonyl-CoA + 7 NADPH + 7 H+ <=> 8 CoA + Tylactone + 8 CO2 + 3 H2O + 7 NADP+

Compounds
  H2O (C00001, H2O)
  NADPH (C00005, C21H30N7O17P3)
  NADP+ (C00006, C21H29N7O17P3)
  CoA (C00010, C21H36N7O16P3S)
  CO2 (C00011, CO2)
  H+ (C00080, H)
  Malonyl-CoA (C00083, C24H38N7O19P3S)
  Methylmalonyl-CoA (C02557, C25H40N7O19P3S)
  Tylactone (C12000, C23H38O5)
  (2S)-Ethylmalonyl-CoA (C18026, C26H42N7O19P3S)

Substrate-product pairs
  NADPH / NADP+ (RC00001)
  CoA / Malonyl-CoA (RC00004)
  CoA / Methylmalonyl-CoA (RC00004)
  CoA / (2S)-Ethylmalonyl-CoA (RC00004)
  Methylmalonyl-CoA / Tylactone (RC02829)
  Methylmalonyl-CoA / Tylactone (RC02910)
  Malonyl-CoA / Tylactone (RC02911)
  Malonyl-CoA / Tylactone (RC02912)
  Methylmalonyl-CoA / Tylactone (RC02914)
  Methylmalonyl-CoA / Tylactone (RC02917)
  Methylmalonyl-CoA / Tylactone (RC02919)

Pathways
  Biosynthesis of 12-, 14- and 16-membered macrolides (map00522)
  Metabolic pathways (map01100)
  Biosynthesis of secondary metabolites (map01110)

Modules
  Tylosin biosynthesis, methylmalonyl-CoA + malonyl-CoA => tylactone => tylosin (M00773)

Orthologs
  tylactone synthase 1 (tylG1, K15988)
  tylactone synthase 2 (tylG2, K24555)
  tylactone synthase 3 (tylG3, K24556)
  tylactone synthase 4 (tylG4, K24557)
  tylactone synthase 5 (tylG5, K24558)

Comment
  tylactone synthase,TylG1-5
